# Cell cycle kinase complex CDK4

Organism: Homo sapiens
Source: CORUM
Cell line: HeLa cells
Purification: anti bait coimmunoprecipitation
Reference: PMID 7903056

Subunits (4):
- CDKN1A (cyclin dependent kinase inhibitor 1A): Cyclin-dependent kinase inhibitor 1
- PCNA (proliferating cell nuclear antigen): Proliferating cell nuclear antigen
- CDK4 (cyclin dependent kinase 4): Cyclin-dependent kinase 4
- CCND1 (cyclin D1): G1/S-specific cyclin-D1

Functions: mitotic cell cycle
